EC 2.7.7.106: 3-phospho-D-glycerate guanylyltransferase (BRENDA)
MetaCyc pathways: 3PG-factor 420 biosynthesis

Protein:
- Mycetohabitans rhizoxinica [Braga 2019]
- fbiD (B6JBS5); Afipia carboxidovorans, Afipia carboxidovorans DSM 1227, Afipia carboxidovorans KCTC 32145, Afipia carboxidovorans OM5 [Ney 2016]

Natural substrates and products:
- 3-phospho-D-glycerate + GTP -> 3-(D-glyceryl)-diphospho-5'-guanosine + diphosphate; Mycetohabitans rhizoxinica, Afipia carboxidovorans, Afipia carboxidovorans DSM 1227, Afipia carboxidovorans KCTC 32145, Afipia carboxidovorans OM5 [Braga 2019, Ney 2016]

Substrates and products:
- CofC from Paraburkholderia rhizoxinica accepts 3-phosphoglycerate (72.7%), 2-phospholactate (23.4%), and phosphoenolpyruvate (3.9%, reaction of EC 2.7.7.106); Mycetohabitans rhizoxinica [Braga 2019]

Function:
- evolution (analysis of the evolution of the F420 biosynthesis enzymes (CofC, CofD, CofE, CofG and CofH) to understand the origin and distribution of the cofactor, phylogenetic analysis and tree, overview. F420 biosynthesis pathways evolved through bacterial-to-archaeal horizontal gene transfers); Afipia carboxidovorans [Ney 2016]

Cloning:
- expression in Escherichia coli; Mycetohabitans rhizoxinica [Braga 2019]
- gene fbiD, DNA and amino acid sequence determination and analysis, phylogenetic analysis and tree; Afipia carboxidovorans [Ney 2016]

Application:
- synthesis (the 3PG-F420 biosynthetic gene cluster is fully functional in Escherichia coli, enabling convenient production of the cofactor by fermentation); Mycetohabitans rhizoxinica [Braga 2019]

Names used:
- cofC; Mycetohabitans rhizoxinica [Braga 2019]
- fbiD; Mycetohabitans rhizoxinica, Afipia carboxidovorans [Braga 2019, Ney 2016]

References:
[Braga 2019] Braga, D.; Last, D.; Hasan, M.; Guo, H.; Leichnitz, D.; Uzum, Z.; Richter, I.; Schalk, F.; Beemelmanns, C.; Hertweck, C.; Lackner, G. Metabolic pathway rerouting in Paraburkholderia rhizoxinica evolved long-overlooked derivatives of coenzyme F420 (2019), ACS Chem. Biol., 14, 2088-2094 .
[Ney 2016] Ney, B.; Ahmed, F.; Carere, C.; Biswas, A.; Warden, A.; Morales, S.; Pandey, G.; Watt, S.; Oakeshott, J.; Taylor, M.; Stott, M.; Jackson, C.; Greening, C. The methanogenic redox cofactor F420 is widely synthesized by aerobic soil bacteria (2016), ISME J., 11, 125-137 .